Regulon: SUT1 regulon
Organism: Saccharomyces cerevisiae S288c
Source: YEASTRACT+
Targets: 969 genes: 245 with DNA binding evidence, 799 with expression evidence, 75 with both
Sign: positive means that the factor raises the gene's expression
Systematic name: YGL162W
Product: Sut1p

ChIP-exo (direct evidence; Holland 2019, PMID 30976803). Strain CEN.PK 113-5D. Condition: Cells were cultivated in chemostats in nitrogen limited medium with a dilution rate of 0.1 h-1 at 30.C. Samples were collected after steady state was achieved for 48-60 h. Genes bound (7):
ADR1, HXT6, HXT13, HAP4, COR1, ECM13, BAP2

ChIP (direct evidence; Tam 2020, PMID 32385261). Strain SK1. Condition: Cells grown until pre-sporulation stage and were shifted to YPD medium. Genes bound (1):
IME1

ChIP (direct evidence; Tam 2020, PMID 32385261). Strain SK1. Condition: Exponential cells; nutrient rich conditions. Genes bound (1):
IME1

ChIP (direct evidence; Tam 2020, PMID 32385261). Strain SK1. Condition: Shift from rich medium to pre-sporulation medium (SPO), 0 hours timepoint. Genes bound (1):
IME1

ChIP-exo (direct evidence; Holland 2019, PMID 30976803). Strain CEN.PK 113-5D. Condition: Cells were cultivated in chemostats in anaerobic glucose limited medium with a dilution rate of 0.1 h-1 at 30.C. Samples were collected after steady state was achieved for 48-60 h. Genes bound (225):
PBY1, CYC8, THI2, SAT4, SNT1, FMP45, PRR2, DLD1, PAR32, RGT2, YDL129W, NDE2, RPN4, SNQ2, NRG1, HEM13, BAP3, IPT1, SNF11, NUP42, ADR1, VHS1, YAP6, GIC2, HXT6,
HXT3, ATO3, APT2, GNP1, SMT3, SNA2, HXT13, IES6, HYP2, PMP2, GTT3, TIR1, FAA2, SAH1, PIC2, GPP2, FTR1, ZNF1, FRS2, MDJ1, HSP12, IGD1, ARO8, SUT1, ARI1,
TIP20, PUS2, SDS23, HEM2, MIG1, GSC2, MUP1, UTP22, SHY1, RPS23A, BTN2, ERG1, YAP1802, MPC3, TNA1, IMA1, MAL11, MAL12, RIM101, LAM4, LRP1, RTC3, HXT4, HXT1, SPS100,
DCD1, EGD2, MDM31, IMD2, POG1, RPI1, PRM5, VHR1, PDR11, INO1, PRM10, RNR2, BNA1, SSC1, TAH11, URA1, MNN4, PXA2, SDH1, AVT3, OAC1, HAP4, CWP2, CWP1, SRX1,
MDH1, FOX2, YKR041W, UTH1, AIM29, PCK1, TPO1, ISA1, IZH3, SPT8, ERG3, YLR108C, AHP1, HOG1, ACS2, RNH203, ECM22, HAP1, ATP14, EXG1, ACO1, ATG39, MRPL15, NMA1, MID2,
FKS1, TAL1, DUS3, SFP1, INA1, RPM2, YML083C, ERG6, YAP1, HXT2, ERG5, MSN2, MOT3, SPG4, ILV2, PKR1, GID8, GAT2, NDE1, MSS11, DDR48, RGM1, TOM40, ZRC1, FAA4,
HOR7, GPI12, HAS1, TDA1, ALP1, ZWF1, NAR1, LAP3, YNL234W, PDR16, UBP10, YGP1, ESBP6, DCP2, MLS1, LEU4, MET4, MLF3, MSK1, POR1, IDH1, NCE103, PHO91, MDH2, TRM13,
HRP1, RPS19A, PHM7, CIN5, ECM3, NUP1, KTR1, RGS2, PDR5, PNS1, STE4, WTM1, ENV9, SRL1, CPA1, DGK1, SFG1, FAA1, HSH49, YOR342C, PUT4, GDH1, CBP3, CUP9, PRM4,
POC4, CAR1, ALD6, HAL1, SUT2, TKL1, TPO3, ACS1, YAT1, SWH1, PRX1, YBL055C, TOD6, COR1, ECM13, FUI1, YBL029C-A, BAP2, TAT1, TEC1, SIP4, ARG3, TAX4, LYS20, SPO24

ChIP-exo (direct evidence; Holland 2019, PMID 30976803). Strain CEN.PK 113-5D. Condition: Cells were cultivated in chemostats in respiratory glucose limited medium with a dilution rate of 0.1 h-1 at 30.C. Samples were collected after steady state was achieved for 48-60 h. Genes bound (123):
YPD1, PRR2, RGT2, YDL129W, NDE2, SNQ2, NRG1, IPT1, SNF11, ADR1, YAP6, GIC2, HXT6, HXT3, ATO3, APT2, GNP1, SMT3, HXT13, PRB1, SOM1, GPP2, RPS26B, BUR6, MDJ1,
HSP12, ARO8, TOS3, SUT1, TIP20, GSC2, RME1, MUP1, RPS23A, BTN2, ERG1, PFK1, IMA1, RIM101, HXT4, HXT1, SPS100, DCD1, IMD2, POG1, RPI1, PRM5, VHR1, PDR11, PRM10,
URA1, MNN4, MRP8, OAC1, HAP4, CWP2, CWP1, MET14, YKR041W, UTH1, AIM29, PCK1, TPO1, YLR108C, AHP1, ECM22, ATP14, ACO1, ATG39, MRPL15, MID2, FKS1, INA1, RPM2, HXT2,
MSN2, NAT4, MOT3, ILV2, PKR1, GID8, GAT2, NDE1, TOM40, HOR7, GPI12, ALP1, YNL194C, YGP1, ESBP6, DCP2, MLS1, MLF3, MSK1, BOP3, PHO91, MDH2, TRM13, HRP1, RPS19A,
PHM7, DDR2, CIN5, LPX1, RGS2, IDH2, PDR5, WTM1, SFG1, HSH49, GDH1, ALD6, PDR12, SUT2, MEP3, ACS1, YBL055C, TOD6, COR1, ECM13, YBL029C-A, BAP2, SPO24

ChIP-exo (direct evidence; Holland 2019, PMID 30976803). Strain CEN.PK 113-5D. Condition: Cells were cultivated in chemostats in ethanol limited medium with a dilution rate of 0.1 h-1 at 30.C. Samples were collected after steady state was achieved for 48-60 h. Genes bound (48):
NRG1, IPT1, SNF11, ADR1, YAP6, GIC2, ATO3, APT2, PSP1, GNP1, SMT3, PMP2, GTT3, GPP2, SUT1, MUP1, SHY1, IMA1, HXT4, HXT1, IMD2, POG1, PDR11, MNN4, HAP4,
CWP1, YKR041W, AIM29, PCK1, TPO1, YLR108C, AHP1, ACO1, HXT2, MSN2, GAT2, RGM1, TOM40, DCP2, MLS1, PHO91, HRP1, PHM7, CIN5, RGS2, HSH49, YBL029C-A, TAT1

Northern blot - wt vs TF overexpression (indirect evidence; Régnacq 2001, PMID 11401714). Strain S288c. Condition: Minimal medium; mid-log phase. Genes positively regulated (2):
ANB1, DAN1

Northern blot - wt vs TF mutant (indirect evidence; Ter Linde 2003, PMID 12673627). Strain S288c. Condition: Anaerobiosis. Genes positively regulated (1):
YML083C

lacZ - wt vs TF overexpression (indirect evidence; Foster 2013, PMID 23223039). Strain S288c. Condition: Low-ammonium concentration. Genes negatively regulated (9):
PRR2, MGA1, RHO3, FLO11, HAP4, MSN4, GAT2, RHO5, NCE102

lacZ - wt vs TF mutant (indirect evidence; Foster 2013, PMID 23223039). Strain S288c. Condition: Low-ammonium concentration. Genes positively regulated (1):
SUT1

Microarray analysis - wt vs TF mutant (indirect evidence; Jaehnig 2013, PMID 23810556). Strain S288c. Genes negatively regulated (12):
SSC1, HAP4, FRE6, HUG1, GTO3, HHT2, WTM1, TPO4, FIT2, FIT3, ALD6, ICL2

lacZ - wt vs TF mutant (indirect evidence; Blanda 2013, PMID 23872066). Strain S288c. Condition: Exponentially growing cell cultures; YPD or SC medium. Genes positively regulated (1):
FUS1

lacZ - wt vs TF mutant (indirect evidence; Blanda 2013, PMID 23872066). Strain S288c. Condition: Exponentially growing cell cultures; YPD or SC medium. Genes negatively regulated (1):
PRR2

lacZ - wt vs TF overexpression (indirect evidence; Woods 2016, PMID 26448198). Strain S288c. Condition: Grown in YPD or SC medium. Genes negatively regulated (2):
UPC2, NPR1

lacZ - wt vs TF mutant (indirect evidence; Woods 2016, PMID 26448198). Strain S288c. Condition: SUT1 overexpression plasmid (pNEV-N carrying SUT1), medium with 2% galactose and 3% raffinoseinstead of glucose. Genes negatively regulated (1):
FHN1

Microarray analysis - TF Over-expression vs WT (indirect evidence; Alimardani 2004, PMID 15035656). Strain YPA3-pNEV-N. Condition: Strains were grown in standard minimal media [YNB: 1.7 g/l Difco™ yeast nitrogen base without amino acids and ammonium sulphate (Difco Laboratories), 5 g/l ammonium sulphate and 1% D-glucose], supplemented with the appropriate amino acids and/or bases for plasmid selection. The media used for anaerobic growth were supplemented with 1% (v/v) Tween 80 (polyethylene sorbitan mono-oleate) and 80 μg/ml ergosterol in Tergitol NP40/ethanol (1:1, v/v). Genes positively regulated (57):
PAU8, VID24, AAG1, SUL1, YDL241W, SND1, PAU2, FRD1, UTR2, PAU11, RMD9, TOS8, SCW11, YGR079W, RNR4, BIO2, PAU13, DUR3, HSE1, YHR033W, MSC7, FSH1, PAU14, COX5B, SGA1,
ANB1, TOR1, DAN1, PAU16, PHD1, GPX1, LAC1, PAU18, MMP1, YCT1, PAU17, PAU23, CIS1, INA1, YML082W, CYB5, DSE4, BDS1, ZPS1, TIR4, TIR2, AUS1, HMS1, MCH5, YOR376W,
YPL278C, SAM3, PBI1, YPL068C, YPR136C, TIP1, ARG3

Microarray analysis - TF Over-expression vs WT (indirect evidence; Alimardani 2004, PMID 15035656). Strain YPA3-pNEV-N. Condition: Strains were grown in standard minimal media [YNB: 1.7 g/l Difco™ yeast nitrogen base without amino acids and ammonium sulphate (Difco Laboratories), 5 g/l ammonium sulphate and 1% D-glucose], supplemented with the appropriate amino acids and/or bases for plasmid selection. The media used for anaerobic growth were supplemented with 1% (v/v) Tween 80 (polyethylene sorbitan mono-oleate) and 80 μg/ml ergosterol in Tergitol NP40/ethanol (1:1, v/v). Genes negatively regulated (60):
YSA1, ICS2, YPC1, OM14, DLD1, YDL129W, KNH1, STP4, MRH1, YDR222W, PRP28, RIP1, URA3, PMP2, PIC2, RGI1, DOT6, SPI1, SNZ3, HSP12, YFH7, QCR6, PHO4, STR3, ARI1,
EFM5, BTN2, CHO2, RIE1, PUT2, FUR1, MIR1, MCR1, HAP4, CWP1, OSI1, MSN4, SFK1, PTR2, COX19, TMA10, PHO84, CUE4, TSL1, HOF1, MOT3, MTG1, GAT2, NDE1, POR1,
GRE2, YOR062C, RGS2, RUP1, FLC1, CIP1, TAZ1, NCE102, HDA3, LDB7

Microarray analysis - wt vs TF overexpression (indirect evidence; Chua 2006, PMID 16880382). Condition: Cells grown in selective medium supplemented with 2% raffinose before induction with 2% galactose for 3 h. Genes positively regulated (136):
PHO3, PHO5, CNS1, ENP1, ATG22, YDL241W, NRP1, CPP3, NRG1, HEM13, UPC2, HEL2, ARO10, RRP17, HSP31, YDR541C, CYC7, TIR1, FCY2, RNR1, SHC1, DSE1, LCP5, YER158C, CAK1,
ZRT1, SUT1, TOS8, GID10, YGR079W, PDC6, NNF2, YGR126W, FHN1, YHR022C, FSH1, PCL5, LRP1, RPF1, HXT1, ARO9, IMP3, DBP8, SET5, YHR210C, PHO12, CSS1, SUC2, SDP1, COX5B,
SGA1, PRK1, RNR3, YIL055C, GPP1, PDR11, TIR3, ACO2, PHO90, ASG7, HSP150, ROQ1, RNR2, RRN7, MRX12, ANB1, JJJ3, TDA4, EBP2, RRN3, RRP14, DHR2, PHD1, PDC1, PDC5,
TIS11, PWP1, THI7, DBP9, CTS1, CSR1, PUN1, PGA3, UTP14, HXT2, UTP15, FAA4, RSN1, FET4, KRI1, PRM1, PPN2, DUG3, IPI3, YNL146W, AAH1, YNL095C, EFM6, ESF2, FRE4,
DSE4, HXT17, ENB1, HPF1, ZPS1, IZH4, YOL075C, NOP12, SIL1, TSR4, YOL014W, TOP1, TIR4, TIR2, AUS1, YOR012W, HMS1, ETT1, ELG1, ALE1, THI72, ISU2, HES1, RPA43, YPL277C,
YPL245W, GUP2, SPT14, SUT2, MRD1, OPT2, PHO11, NRG2, AAC3, ZAP1, YIL171W

Microarray analysis - wt vs TF overexpression (indirect evidence; Chua 2006, PMID 16880382). Condition: Cells grown in selective medium supplemented with 2% raffinose before induction with 2% galactose for 3 h. Genes negatively regulated (307):
MRPS9, FZO1, MBA1, COS111, PDB1, PCS60, OM14, MRPS5, MIC12, SDH8, MAL31, MAL32, LEU2, SAT4, HSP30, YCR023C, IMG1, YCR101C, HXT15, CDC13, UGA3, SFA1, PPH21, STF1, YDL124W,
QRI7, MDH3, COX9, IDP1, KNH1, MRP10, ATP16, GAL3, MIX14, MRH1, EHD3, RSM10, TPI1, UBC5, IPT1, TPS2, DNF2, MRPL1, KGD2, RSM24, ADR1, COX20, MRPL7, AMD2, PRP28,
PEX5, YDR248C, HSP78, PMP3, MTH1, MGP12, INM2, ATP5, GIC2, MRPL35, TIM11, MRP1, ATP17, PDR15, VPS52, MZM1, ITR1, SDH7, SNA2, QCR7, APA2, STL1, AFG1, RIP1, URA3,
GCN4, ERG28, PIC2, DOT6, MET6, COX15, SPI1, BMH1, FMP10, SNO3, SNZ3, LPD1, HSP12, MIC19, IGD1, POX1, DSD1, COX13, COX4, ARI1, MRF1, GPG1, OLE1, PRM8, ERG26,
EFM5, GSC2, ACB1, RME1, YGR067C, CLD1, SHY1, RTS3, MRPS35, TIM13, QCR9, TDH3, YHB1, MIC26, PEX21, RIE1, MAL12, AIM17, QCR10, TIM10, SOD2, PUT2, COX6, LAM4, RTC3,
MSR1, NDT80, YHR140W, GUT2, KGD1, QDR1, MAM33, RGI2, MMF1, PCL7, DAL2, REE1, ATP12, QCR8, INO1, MEF2, MRPL49, PET191, SSC1, CYC1, FIP1, SOD1, ATP2, TIM8, JEN1,
MIA40, MST1, ACP1, FAT3, NNK1, MRPL38, YKL162C, MRPL31, CMC1, HAP4, YPF1, CWP2, CWP1, YKL091C, CYT2, MDH1, YNK1, MDM35, SFK1, ATP7, MRPL13, MIC60, UTH1, PLN1, PAM17,
MRPL20, PTR2, HSU1, SDH2, KNS1, COX17, DNM1, COX12, GAL2, YLR152C, ACS2, UPS2, UPS1, MSS51, QRI5, HSP60, RSO55, ATP14, ACO1, TMA10, FBP1, COX8, MRPL4, COX14, NDI1,
CUE4, TSL1, AIM33, CPR3, HMG1, CAT2, MRPL39, GLO1, PLB1, IMP2, ARA2, AAC1, FET3, SEC14, ATP25, NDE1, DDR48, MRPS17, MGL2, HOR7, COX7, SCS7, YMR315W, ADH6, SNZ2,
ATP11, MRPS18, GOR1, ZWF1, YTP1, PDR16, YGP1, ALF1, MSK1, FKH2, POR1, COX5A, IDH1, ATO2, MRPS12, RSM19, GRE2, PEX11, SMF1, ATP19, SDH5, RPS15, MDM38, CIN5, CYT1,
SIA1, MRPL23, TUF1, MCP1, ESA1, YOR268C, TPO4, FAA1, PUT4, MSC6, GDH1, FIT2, FDH1, ATP15, FMP40, PCL8, DDC1, RTC6, KES1, ODC1, MSD1, YDC1, ATP4, ALD6, PMA2,
HST2, CIP1, PDH1, AIM45, ICL2, ATP20, CSR2, ROX1, ANT1, TOM5, NCE102, QCR2, BDH1, BOL3, BNA4, MRP21, PRX1, CMC2, IAI11, COR1, ACH1, POA1, EDS1, SCO1, ATP3,
FMP23, YRO2, HSP26, TEC1, MRPL8, UBX6, SDC25

Microarray analysis - WT vs TF Deletion (indirect evidence; Reimand 2010, PMID 20385592). Strain BY4741; S288C; R1158. Condition: Standard YPD conditions Dataset ewxtracted from The Longhorn Array Database (LAD). Transcription factor gene deletion. Genes positively regulated (126):
YBR089W, OPY1, ARA1, GPX2, YPT10, TSC10, GRX1, YCP4, CPR4, GGC1, YFH1, ARP2, GCV1, SED1, YDR230W, MRX10, GIC2, DFM1, PRB1, SMB1, VHR2, YER152C, YFR006W, ERJ5, VRG4,
SUT1, TIM21, PIL1, RTS3, CLC1, YGR219W, SBP1, ERG11, ARG4, ARO9, RPN10, AYR1, AGE2, DOT5, ERG20, RNR2, NNF1, RSM7, ENT3, ADD66, DBR1, MRP8, MTC2, CWP1, YNK1,
PHD1, UGP1, CAP1, YKR012C, PRY2, RTT109, NFG1, MLO50, SHM2, ICT1, ERG27, YLR101C, TOS4, CCC1, SEC22, YLR269C, PEX30, VPS38, CAR2, YML131W, YOX1, MIX17, FDO1, YMR155W, MME1,
SPT21, ADD37, GCV2, CLN1, ROT1, YMR262W, SCS7, DSK2, LIP1, PRE5, KRE1, RFA2, ZIM17, BXI1, TOS6, PCL1, MET2, YNL134C, DMA2, OCA1, COX5A, SIS1, ARC35, MCH4, ATG19,
AKR2, WHI2, CYT1, MSA1, CDC21, WTM1, DGA1, SRL1, YOR248W, MUM3, MBF1, FAA1, YOR331C, SNX3, SCP1, SVS1, HHO1, SSU1, LGE1, SWI1, KRE6, GCV3, MRX18, TIP1, UBC4,
MRPL8

Microarray analysis - WT vs TF Deletion (indirect evidence; Reimand 2010, PMID 20385592). Strain BY4741; S288C; R1158. Condition: Standard YPD conditions Dataset ewxtracted from The Longhorn Array Database (LAD). Transcription factor gene deletion. Genes negatively regulated (53):
PHO5, SPP381, SPS22, GFD2, YDL242W, BSC1, DPL1, GPI11, CHD1, DAK2, HXT10, ULI1, OLE1, BUD32, DOG2, OSH3, PHO12, POG1, YIL100W, DAL7, YIR040C, MAD3, MET3, JHD2, PTK1,
SEG2, GPX1, PAP1, DBP7, GMH1, FLO10, RIX7, SPA2, PSR2, YLR297W, YLR416C, ZDS2, HMG1, MSS1, RCH1, REC114, YMR245W, YNL234W, AQR1, IZH4, PHM7, FMP40, RRD2, RRP12, SMK1,
POA1, NET1, YPL276W

Microarray analysis - wt vs TF mutant (indirect evidence; Jaehnig 2013, PMID 23810556). Strain S288c. Genes positively regulated (132):
CIC1, SSF1, IPI1, RTC3, GAR1, PAL2, GRE3, ARO9, IMP3, NMD3, SDP1, PFK26, XBP1, BMT5, UTP25, AIR1, CST6, FAF1, SQT1, YVH1, TPK1, FMP33, ALB1, SAP185, TPH3,
MHO1, MET3, LIA1, STR2, DAN1, DPH2, ASH1, LTV1, DHR2, YKL066W, MSN4, MAE1, FPT1, RPF2, DRS1, NOC3, RLP24, BMT6, RFU1, BUD20, SUL2, REA1, DIP2, GID11, YLR177W,
HMX1, UTP13, IFH1, BOP2, CTS1, ATG39, TMA10, DUS3, UTP21, TSR2, YML119W, TSL1, RRN11, BUD22, HOF1, ERB1, UTP15, YMR103C, PGM2, ECM16, RRB1, RIM11, PAI3, GUA1, RNT1,
ATR2, HAS1, ADE4, GOR1, POP1, YNL194C, IPI3, NOP13, YNL162W-A, AAH1, NCS2, DBP2, NIS1, IMP4, GCD10, NOP2, PET8, RLP7, ATO2, YNR014W, NOG2, PPM2, YOL131W, TRM11, PHM7,
REX4, BRX1, CIN5, TMC1, VHS3, RKI1, GCY1, BAG7, SLP1, DCS2, NOC2, YOR289W, RRS1, YOR345C, VTS1, YPL247C, USV1, BMS1, NIP7, TGS1, NAN1, IDI1, NOG1, MOT1, SUV3,
SMA1, CIP1, RRP12, RPA135, MRD1, MTR4, HCA4
